(4-amidinophenyl)methanesulfonyl fluoride
Homo sapiens, Comparative Toxicogenomics Database, MeSH C027226

Interactions in context:
- (4-amidinophenyl)methanesulfonyl fluoride inhibits the reaction [Cycloheximide results in increased degradation of CYP2E1 protein] (PMID 9143349)
